MNXR162675: PHB sink transport reaction

Reaction: Poly-beta-hydroxybutyrate [side 1] = Poly-beta-hydroxybutyrate [side 2]
Mass and charge balanced. Transport between compartments.
Compounds:
- Poly-beta-hydroxybutyrate (MNXM1093961; biggM:phb)

The same reaction in each source database:
- BiGG SK_phb_c (PHB sink transport reaction): Poly-beta-hydroxybutyrate [model boundary] = Poly-beta-hydroxybutyrate [cytosol]
